SLCO1C1 (Homo sapiens): relations recorded in Comparative Toxicogenomics Database
Pathway Commons computed the links between genes from records about chemicals. Many just mean that two genes share a chemical or a treatment in the cited papers.

SLCO1C1 has its state changed by CXCL8 [PMID 25435355, 28238931]; HSPA1A [PMID 25435355, 31730894].
SLCO1C1 is affected by 4,4'-sulfonyldiphenol [PMID 33476716]; CGP 52608 [PMID 28238834]; N,N,N',N'-tetrakis(2-pyridylmethyl)ethylenediamine [PMID 17622302, 19013360]; Resveratrol [PMID 23557933]; Zinc deficiency [PMID 17622302]; benzo[a]pyrene [PMID 25435355, 27901495]; clothianidin [PMID 31626844]; rotenone [PMID 29955902]; valproic acid [PMID 29154799]; zinc sulfate [PMID 19013360].
SLCO1C1 is in a complex with RORA.